EC 2.5.1.18: glutathione transferase (BRENDA) (part 11 of 27)
Variants in Mus musculus: construction of the catalytically active antibody fragment ScFv2F3 by cloning of VH and VL genes of monoclonal 2F3, elicited against hapten GSH-S-DN2phBu, and sequencing from hybridoma 2F3, followed by protein engineering [Zhang 2006]; construction of chimeric mutants F2:1215 and F5:1474 comprising sequences from the murine isozymes GST-T1-1, as well as from the isozymes GST-T1-1 and GST-T2 of Homo sapiens, the mutant F2:1215 and mutant F5:1474 show increased activity compared to the human and to the murine enzyme, overview [Larsson 2010]; R234W (site-directed mutagenesis) [Shokeer 2010]; C14A (site-directed mutagenesis) [McManus 2011]; C14A/C169A (site-directed mutagenesis) [McManus 2011]; C14A/C47A (site-directed mutagenesis) [McManus 2011]; C169A (site-directed mutagenesis) [McManus 2011]; C47A (site-directed mutagenesis) [McManus 2011]; C47A/C169A (site-directed mutagenesis) [McManus 2011]; the native enzyme and the C169A mutant exhibit Michaelis-Menten kinetics, but all other thiol to alanine mutants exhibit sigmoidal kinetics to varying degrees [McManus 2011]
Subunits in Mus musculus: dimer (2 * 23000, enzyme MII, SDS-PAGE) [Warholm 1986]; dimer (2 * 25000, enzyme MI, SDS-PAGE) [Warholm 1986]; dimer (2 * 26500, enzyme MIII, SDS-PAGE) [Warholm 1986]; trichinellosis and of albendazole treatment influence the quaternary structure of cytosolic GST in muscles during experimental trichinellosis in mice, overview [Wojtkowiak 2007]; dimer [Torres-Rivera 2008a]; the substrate recognition H-site is formed by several segments of amino acid residues located in separate regions of the primary structure. The C-terminal helix of the protein serves as a lid over the active site, and contributes several residues to the H-site, molecular modeling, overview [Shokeer 2010]
Molecular weight in Mus musculus: 23000 Da (2 * 23000, enzyme MII, SDS-PAGE) [Warholm 1986]; 25000 Da (2 * 25000, enzyme MI, SDS-PAGE) [Warholm 1986]; 26500 Da (2 * 26500, enzyme MIII, SDS-PAGE) [Warholm 1986]; 45000 Da (gel filtration) [Warholm 1986]
pH optimum in Mus musculus: 7.9 (recombinant catalytically active monoclonal antibody fragment ScFv2F3) [Zhang 2006]; 7.4 (assay at) [Cannady 2006, Larsson 2010]; 6.5-8 (assay at, dependent on the substrate) [Shokeer 2010]; 6.5 (assay at) [McManus 2011]
pH range in Mus musculus: 6.5-8 (32% of maximal activity at pH 6.5, recombinant catalytically active monoclonal antibody fragment ScFv2F3) [Zhang 2006]
Temperature optimum in Mus musculus: 44 °C (recombinant catalytically active monoclonal antibody fragment ScFv2F3) [Zhang 2006]; 25 °C (assay at) [Wojtkowiak 2007]; 37 °C (assay at) [Cannady 2006, Larsson 2010]; 30 °C (assay at) [Shokeer 2010]
Temperature range in Mus musculus: 25-60 °C (57.2% of maximal activity at 25°C, 5.6% at 60°C, recombinant catalytically active monoclonal antibody fragment ScFv2F3) [Zhang 2006]
Crystal structure in Mus musculus: purified recombinant GSTP1-1 C47A mutant, hanging drop vapour diffusion method, mixing of 0.002 ml of 7 mg/ml protein in 10 mM MES, pH 6.0, with 0.0006 ml of 30 mM S-(p-nitrobenzyl)glutathione in 50 mM MES, pH 6.0, and 0.003 ml of reservoir solution containing 20% PEG 6000 and 0.1 M sodium citrate, pH 4.0, several weeks, 20°C, X-ray diffraction structure determmintion and analysis at 1.77 A resolution [McManus 2011]
Cloning in Mus musculus: the catalytically active antibody fragment ScFv2F3 is expressed in Escherichia coli [Zhang 2006]; recombinant expression of the His6-tagged isozyme GST T1-1 in Escherichia coli [Larsson 2010]; expression of His-tagged wild-type and mutant enzymes in Escherichia coli strain XL1-Blue [Shokeer 2010]; expression of wild-type and mutant GSTP1-1s in Escherichia coli [McManus 2011]
Purification in Mus musculus: recombinant His-tagged wild-type and mutant enzymes from Escherichia coli strain XL1-Blue by nickel affinity chromatography [Shokeer 2010]; recombinant wild-type and mutant GSTP1-1s from Escherichia coli by glutathione affinity chromatography [McManus 2011]
Names used in Mus musculus: glutathione-S-transferase (isozymes alpha) [Green 2005]; glutathione-S-transferase (isozymes mu) [Green 2005]; glutathione-S-transferase (isozymes pi) [Green 2005]; GST alpha [Green 2005]; GST mu [Green 2005]; GST pi [Green 2005]; glutathione S-transferase [Gyamfi 2006, Zhang 2006, Cannady 2006, Torres-Rivera 2008a, Dobritzsch 2020]; GST [Gyamfi 2006, Wojtkowiak 2007, Torres-Rivera 2008a, Dobritzsch 2020]; cGST [Cannady 2006]; GST T1-1 [Larsson 2010, Shokeer 2010]; theta-class glutathione transferase [Larsson 2010]; theta class glutathione transferase T1-1 [Shokeer 2010]; theta class GST [Shokeer 2010]; glutathione transferase P1-1 [McManus 2011]; GSTP1-1 [McManus 2011]

Protein in Oryza sativa: rice, v. Tequing, indica [Deng 2002]; studied in [Cho 2007, Dobritzsch 2020]; ssp. indica var. IR64, at least 79 genes encoding GSTs [Jain 2010]; Q93WY5 (GSTU17; isozyme GSTU17) [Yang 2009]; Q93WY5 [Yang 2019]
Substrates and products in Oryza sativa: glutathione + 1-chloro-2,4-dinitrobenzene -> S-2,4-dinitrophenylglutathione + HCl [Deng 2002]; glutathione + cumene hydroperoxide -> ? [Deng 2002, Yang 2009, Yang 2019]; glutathione + ethacrynic acid -> ? [Deng 2002]; glutathione + fenchlorim -> ? [Deng 2002]; glutathione + metolachlor -> ? [Deng 2002, Cho 2007]; glutathione + petrilachlor -> ? [Deng 2002]; glutathione + 1-chloro-2,4-dinitrobenzene -> S-(2,4-dinitrophenyl)glutathione + HCl [Cho 2007, Yang 2009]; glutathione + acetochlor -> ? [Cho 2007]; glutathione + alachlor -> ? [Cho 2007]; glutathione + fluorodifen -> 4-nitrophenol + (2-nitro-4-trifluoromethylphenyl)glutathione [Cho 2007]; glutathione + pretilachlor -> ? [Cho 2007]; no activity with atrazine and acifluorofen [Cho 2007]; glutathione + 4-nitrobenzo-2-oxa-1,3-diazole -> ? [Yang 2009]; glutathione + 7-chloro-4-nitrobenzo-2-oxa-1,3-diazole -> ? [Yang 2009]; no activity with 1,2-dichloro-4-nitrobenzene, 4-nitrophenyl acetate, and ethacrynic acid [Yang 2009]; glutathione + 1-chloro-2,4-dinitrobenzene -> chloride + 2,4-dinitrophenyl-glutathione [Yang 2019, Dobritzsch 2020]; glutathione + 4-chloro-7-nitrobenzo-2-oxa-1,3-diazole -> ? [Yang 2019]; glutathione + 4-nitrobenzyl chloride -> chloride + 4-nitrobenzyl-glutathione [Yang 2019]; no activity toward 1,2-dichloro-4-nitrobenzene, 4-nitrophenyl acetate and ethacrynic acid [Yang 2019]
Inhibitors (-) in Oryza sativa: bromosulfophthalein [Deng 2002]; chlorotriphenyltin [Deng 2002]; Cibacron blue [Deng 2002]; iodoacetate [Deng 2002]; S-hexylglutathione [Deng 2002]; tridiphane [Deng 2002]; Cu2+ (about 52% inhibition at 0.008 mM) [Dobritzsch 2020]
KM in Oryza sativa: 0.058 mM for glutathione (pH 7.4, 37°C) [Yang 2009]; 0.324 mM for 7-Chloro-4-nitrobenzo-2-oxa-1,3-diazole (pH 7.4, 37°C) [Yang 2009]; 0.058 mM for glutathione (wild type enzyme, at 25°C, pH not specified in the publication) [Yang 2019]; 0.12 mM for glutathione (mutant enzyme Y113A, at 25°C, pH not specified in the publication) [Yang 2019]; 0.166 mM for glutathione (mutant enzyme F116A, at 25°C, pH not specified in the publication) [Yang 2019]; 0.192 mM for glutathione (mutant enzyme N109A, at 25°C, pH not specified in the publication) [Yang 2019]; 0.221 mM for glutathione (mutant enzyme W161A, at 25°C, pH not specified in the publication) [Yang 2019]; 0.307 mM for glutathione (mutant enzyme L112A, at 25°C, pH not specified in the publication) [Yang 2019]; 0.324 mM for 4-Chloro-7-nitrobenzo-2-oxa-1,3-diazole (wild type enzyme, at 25°C, pH not specified in the publication) [Yang 2019]; 0.36 mM for glutathione (mutant enzyme F162A, at 25°C, pH not specified in the publication) [Yang 2019]; 0.47-1 mM for 4-Chloro-7-nitrobenzo-2-oxa-1,3-diazole (mutant enzyme Y113A, at 25°C, pH not specified in the publication) [Yang 2019]; 0.743 mM for glutathione (mutant enzyme M17A, at 25°C, pH not specified in the publication) [Yang 2019]; 0.781 mM for 4-Chloro-7-nitrobenzo-2-oxa-1,3-diazole (mutant enzyme N109A, at 25°C, pH not specified in the publication) [Yang 2019]; 0.882 mM for 4-Chloro-7-nitrobenzo-2-oxa-1,3-diazole (mutant enzyme F116A, at 25°C, pH not specified in the publication) [Yang 2019]; 1.117 mM for 4-Chloro-7-nitrobenzo-2-oxa-1,3-diazole (mutant enzyme W161A, at 25°C, pH not specified in the publication) [Yang 2019]; 1.487 mM for 4-Chloro-7-nitrobenzo-2-oxa-1,3-diazole (mutant enzyme L112A, at 25°C, pH not specified in the publication) [Yang 2019]; 3.661 mM for 4-Chloro-7-nitrobenzo-2-oxa-1,3-diazole (mutant enzyme M17A, at 25°C, pH not specified in the publication) [Yang 2019]; 3.866 mM for 4-Chloro-7-nitrobenzo-2-oxa-1,3-diazole (mutant enzyme F162A, at 25°C, pH not specified in the publication) [Yang 2019]
kcat in Oryza sativa: 0.257 s-1 for 7-Chloro-4-nitrobenzo-2-oxa-1,3-diazole (pH 7.4, 37°C) [Yang 2009]; 0.264 s-1 for glutathione (pH 7.4, 37°C) [Yang 2009]; 0.196 s-1 for glutathione (mutant enzyme N109A, at 25°C, pH not specified in the publication) [Yang 2019]; 0.22 s-1 for glutathione (mutant enzyme Y113A, at 25°C, pH not specified in the publication) [Yang 2019]; 0.257 s-1 for 4-Chloro-7-nitrobenzo-2-oxa-1,3-diazole (wild type enzyme, at 25°C, pH not specified in the publication) [Yang 2019]; 0.264 s-1 for glutathione (wild type enzyme, at 25°C, pH not specified in the publication) [Yang 2019]; 0.266 s-1 for 4-Chloro-7-nitrobenzo-2-oxa-1,3-diazole (mutant enzyme N109A, at 25°C, pH not specified in the publication) [Yang 2019]; 0.277 s-1 for 4-Chloro-7-nitrobenzo-2-oxa-1,3-diazole (mutant enzyme Y113A, at 25°C, pH not specified in the publication) [Yang 2019]; 0.322 s-1 for glutathione (mutant enzyme F116A, at 25°C, pH not specified in the publication) [Yang 2019]; 0.387 s-1 for glutathione (mutant enzyme M17A, at 25°C, pH not specified in the publication) [Yang 2019]; 0.421 s-1 for glutathione (mutant enzyme F162A, at 25°C, pH not specified in the publication) [Yang 2019]; 0.512 s-1 for 4-Chloro-7-nitrobenzo-2-oxa-1,3-diazole (mutant enzyme F116A, at 25°C, pH not specified in the publication) [Yang 2019]; 0.573 s-1 for glutathione (mutant enzyme W161A, at 25°C, pH not specified in the publication) [Yang 2019]; 0.809 s-1 for 4-Chloro-7-nitrobenzo-2-oxa-1,3-diazole (mutant enzyme M17A, at 25°C, pH not specified in the publication) [Yang 2019]; 0.946 s-1 for glutathione (mutant enzyme L112A, at 25°C, pH not specified in the publication) [Yang 2019]; 0.999 s-1 for 4-Chloro-7-nitrobenzo-2-oxa-1,3-diazole (mutant enzyme W161A, at 25°C, pH not specified in the publication) [Yang 2019]; 1.573 s-1 for 4-Chloro-7-nitrobenzo-2-oxa-1,3-diazole (mutant enzyme F162A, at 25°C, pH not specified in the publication) [Yang 2019]; 1.75 s-1 for 4-Chloro-7-nitrobenzo-2-oxa-1,3-diazole (mutant enzyme L112A, at 25°C, pH not specified in the publication) [Yang 2019]
kcat/KM in Oryza sativa: 0.013 mM-1 s-1 for 7-Chloro-4-nitrobenzo-2-oxa-1,3-diazole (pH 7.4, 37°C) [Yang 2009]; 0.076 mM-1 s-1 for glutathione (pH 7.4, 37°C) [Yang 2009]; 0.221 mM-1 s-1 for 4-Chloro-7-nitrobenzo-2-oxa-1,3-diazole (mutant enzyme M17A, at 25°C, pH not specified in the publication) [Yang 2019]; 0.341 mM-1 s-1 for 4-Chloro-7-nitrobenzo-2-oxa-1,3-diazole (mutant enzyme N109A, at 25°C, pH not specified in the publication) [Yang 2019]; 0.407 mM-1 s-1 for 4-Chloro-7-nitrobenzo-2-oxa-1,3-diazole (mutant enzyme F162A, at 25°C, pH not specified in the publication) [Yang 2019]; 0.521 mM-1 s-1 for glutathione (mutant enzyme M17A, at 25°C, pH not specified in the publication) [Yang 2019]; 0.581 mM-1 s-1 for 4-Chloro-7-nitrobenzo-2-oxa-1,3-diazole (mutant enzyme F116A, at 25°C, pH not specified in the publication) [Yang 2019]; 0.589 mM-1 s-1 for 4-Chloro-7-nitrobenzo-2-oxa-1,3-diazole (mutant enzyme Y113A, at 25°C, pH not specified in the publication) [Yang 2019]; 0.793 mM-1 s-1 for 4-Chloro-7-nitrobenzo-2-oxa-1,3-diazole (wild type enzyme, at 25°C, pH not specified in the publication) [Yang 2019]; 0.894 mM-1 s-1 for 4-Chloro-7-nitrobenzo-2-oxa-1,3-diazole (mutant enzyme W161A, at 25°C, pH not specified in the publication) [Yang 2019]; 1.019 mM-1 s-1 for glutathione (mutant enzyme N109A, at 25°C, pH not specified in the publication) [Yang 2019]; 1.17 mM-1 s-1 for glutathione (mutant enzyme F162A, at 25°C, pH not specified in the publication) [Yang 2019]; 1.177 mM-1 s-1 for 4-Chloro-7-nitrobenzo-2-oxa-1,3-diazole (mutant enzyme L112A, at 25°C, pH not specified in the publication) [Yang 2019]; 1.579 mM-1 s-1 for glutathione (mutant enzyme L112A, at 25°C, pH not specified in the publication) [Yang 2019]; 1.842 mM-1 s-1 for glutathione (mutant enzyme Y113A, at 25°C, pH not specified in the publication) [Yang 2019]; 1.942 mM-1 s-1 for glutathione (mutant enzyme F116A, at 25°C, pH not specified in the publication) [Yang 2019]; 2.588 mM-1 s-1 for glutathione (mutant enzyme W161A, at 25°C, pH not specified in the publication) [Yang 2019]; 4.552 mM-1 s-1 for glutathione (wild type enzyme, at 25°C, pH not specified in the publication) [Yang 2019]
Specific activity in Oryza sativa: 82.27 µmol/min/mg (GST I-I) [Deng 2002]; 93.21 µmol/min/mg (GST II-III) [Deng 2002]; 0.203 µmol/min/mg (GSTU17, substrate 7-chloro-4-nitrobenzo-2-oxa-1,3-diazole) [Yang 2009]
Function in Oryza sativa: physiological function (overlapping and specific roles of rice glutathione S-transferase genes during development and stress responses, role of GSTs in mediating crosstalk between various stress and hormone response pathways) [Jain 2010]; metabolism (the classical phase II detoxification glutathione transferases are key metabolic enzymes that catalyze the conjugation of glutathione to various electrophilic compounds) [Yang 2009]
Expression in Oryza sativa: down-regulated (at least 31 GST genes show response to plant hormones auxin and cytokinin, differential expression of quite a large number of GST genes during various abiotic stress, arsenate stress and biotic stress conditions, detailed overview) [Jain 2010]; up-regulated (at least 31 GST genes show response to plant hormones auxin and cytokinin, differential expression of quite a large number of GST genes during various abiotic stress, arsenate stress and biotic stress conditions, detailed overview) [Jain 2010]
Localisation in Oryza sativa: cytosol [Dobritzsch 2020]
Source tissue in Oryza sativa: shoot (etiolated) [Deng 2002]; leaf (young and mature) [Jain 2010]; expression patterns of rice GST genes in various tissues/organs and developmental stages, overview [Jain 2010]; panicle [Jain 2010]; root [Jain 2010, Dobritzsch 2020]; seed [Jain 2010]; shoot (apical meristem) [Jain 2010]; bud (low expression of GSTU17) [Yang 2009]; leaf (high expression of GSTU17 in mature, lower in young leaves, no expression in immature leaves) [Yang 2009]; root (low expression of GSTU17) [Yang 2009]; stem (low expression of GSTU17) [Yang 2009]; seedling [Dobritzsch 2020]
Variants in Oryza sativa: E68A (the mutant retains activity toward 4-chloro-7-nitrobenzo-2-oxa-1,3-diazole, 1-chloro-2,4-dinitrobenzene and 4-nitrobenzyl chloride, but its activities drop significantly compared to the wild type enzyme) [Yang 2019]; F116A (the mutant shows reduced catalytic efficiency toward glutathione and 4-chloro-7-nitrobenzo-2-oxa-1,3-diazole as compared to the wild type enzyme) [Yang 2019]; F162A (the mutant shows reduced catalytic efficiency toward glutathione and 4-chloro-7-nitrobenzo-2-oxa-1,3-diazole as compared to the wild type enzyme) [Yang 2019]; K42A (the mutant shows 10% of wild type activity) [Yang 2019]; L112A (the mutant shows reduced catalytic efficiency toward glutathione and increased catalytic efficiency toward 4-chloro-7-nitrobenzo-2-oxa-1,3-diazole as compared to the wild type enzyme) [Yang 2019]; M17A (the mutant shows reduced catalytic efficiency toward glutathione and 4-chloro-7-nitrobenzo-2-oxa-1,3-diazole as compared to the wild type enzyme) [Yang 2019]; N109A (the mutant shows reduced catalytic efficiency toward glutathione and 4-chloro-7-nitrobenzo-2-oxa-1,3-diazole as compared to the wild type enzyme) [Yang 2019]; S15A (inactive) [Yang 2019]; S69A (the mutant loses activity to 4-chloro-7-nitrobenzo-2-oxa-1,3-diazole while it retains 31% of the activity toward 1-chloro-2,4-dinitrobenzene and 7-8% of the activity toward 4-nitrobenzyl chloride, respectively, compared with the wild type enzyme) [Yang 2019]; V56A (the mutant loses activity to 4-chloro-7-nitrobenzo-2-oxa-1,3-diazole while it retains 21% of the activity toward 1-chloro-2,4-dinitrobenzene and 7-8% of the activity toward 4-nitrobenzyl chloride, respectively, compared with the wild type enzyme) [Yang 2019]; W161A (the mutant shows reduced catalytic efficiency toward glutathione and increased catalytic efficiency toward 4-chloro-7-nitrobenzo-2-oxa-1,3-diazole as compared to the wild type enzyme) [Yang 2019]; Y113A (the mutant shows reduced catalytic efficiency toward glutathione and 4-chloro-7-nitrobenzo-2-oxa-1,3-diazole as compared to the wild type enzyme) [Yang 2019]
Subunits in Oryza sativa: dimer (2 * 30000, GST I, SDS-PAGE) [Deng 2002]; dimer (1 * 25000 + 1 * 28000, GST II-III, SDS-PAGE) [Deng 2002]; x * 25180, GSTU17, sequence calculation [Yang 2009]; structure homology modeling [Yang 2009]; x * 25000, SDS-PAGE [Yang 2019]
Molecular weight in Oryza sativa: 25000 Da (1 * 25000 + 1 * 28000, GST II-III, SDS-PAGE) [Deng 2002]; 28000 Da (1 * 25000 + 1 * 28000, GST II-III, SDS-PAGE) [Deng 2002]; 30000 Da (2 * 30000, GST I, SDS-PAGE) [Deng 2002]; 45000-60000 Da (gel filtration) [Deng 2002]; 25180 Da (x * 25180, GSTU17, sequence calculation) [Yang 2009]
pH optimum in Oryza sativa: 6.5 (GST I-I) [Deng 2002]; 7 (GST II-III) [Deng 2002]; 7.5 [Yang 2009]
pH range in Oryza sativa: 5.5-8.5 (activity range of GSTU17) [Yang 2009]
Temperature optimum in Oryza sativa: 35-40 °C [Yang 2009]; 40 °C [Yang 2019]
Temperature range in Oryza sativa: 25-65 °C [Yang 2009]
Thermal stability in Oryza sativa: 25-55 °C (the enzyme retains about 85, 99, 95 and 65% activity after 15 min at 25, 35, 45 and 55°C, respectively. The enzyme is inactivated at 65°C) [Yang 2019]
Cloning in Oryza sativa: expressed in Escherichia coli [Cho 2007]; 79 genes encoding GSTs, DNA and amino acid sequence determination and analysis, sequence compariosns and phylogenetic analysis, detailed overview [Jain 2010]; tau class GST gene OsGSTU17, DNA and amino acid sequence determination and analysis, overexpression of His6-tagged GSTU17 in Escherichia coli strain Bl21 [Yang 2009]; expressed in Escherichia coli BL21(DE3) cells [Yang 2019]
Purification in Oryza sativa: homogeneity, 2 isoenzymes: GST I-I and GST II-III [Deng 2002]; glutathione Sepharose column chromatography [Cho 2007]; Ni-Sepharose column chromatography [Yang 2019]
Names used in Oryza sativa: glutathione S-transferase [Cho 2007, Jain 2010, Dobritzsch 2020]; GSTF3 (phi class isozyme) [Cho 2007]; GSTF5 (phi class isozyme) [Cho 2007]; GSTU3 (tau class isozyme) [Cho 2007]; GSTU4 (tau class isozyme) [Cho 2007]; GSTU5 (tau class isozyme) [Cho 2007]; GST [Jain 2010, Yang 2019, Dobritzsch 2020]; GSTU17 [Yang 2009]; tau class glutathione transferase [Yang 2009]; tau class GST [Yang 2009]; GSTU17 (isoform) [Yang 2019]; tau class glutathione S-transferase [Yang 2019]

Protein in Salix babylonica: A0A4Y5QZW9, A0A4Y5QZX0, A0A4Y5QZX2, A0A4Y5QZX3, A0A4Y5QZX9, A0A4Y5QZZ8, A0A4Y5R032, A0A4Y5R087, A0A4Y5R0B2, A0A4Y5R0C1, A0A4Y5R0K8, A0A4Y5R0L5, A0A4Y5R2M7, A0A4Y5R2N2 [Zhuge 2020]
Substrates and products in Salix babylonica: glutathione + 1,2-dichloro-4-nitrobenzene -> ? [Zhuge 2020]; glutathione + 1-chloro-2,4-dinitrobenzene -> chloride + 2,4-dinitrophenyl-glutathione [Zhuge 2020]; glutathione + 4-nitrobenzyl chloride -> chloride + 4-nitrobenzyl-glutathione [Zhuge 2020]; glutathione + 7-chloro-4-nitrobenzo-2-oxa-1,3-diazole -> ? [Zhuge 2020]; glutathione + cumene hydroperoxide -> ? [Zhuge 2020]; glutathione + fluorodifen -> ? [Zhuge 2020]; no activity with 1,2-dichloro-4-nitrobenzene, dehydroascorbic acid, 4-nitrobenzyl chloride and cumene hydroperoxide [Zhuge 2020]; no activity with dehydroascorbic acid and cumene hydroperoxide [Zhuge 2020]; no activity with dehydroascorbic acid, 1,2-dichloro-4-nitrobenzene and cumene hydroperoxide [Zhuge 2020]; no activity with dehydroascorbic acid, 4-nitrobenzyl chloride and cumene hydroperoxide [Zhuge 2020]; no activity with dehydroascorbic acid, 4-nitrobenzyl chloride, 1,2-dichloro-4-nitrobenzene and cumene hydroperoxide [Zhuge 2020]; no activity with fluorodifen, 1,2-dichloro-4-nitrobenzene, dehydroascorbic acid, 4-nitrobenzyl chloride and cumene hydroperoxide [Zhuge 2020]
KM in Salix babylonica: 0.14 mM for glutathione (isoform GSTU3, at pH 6.5 and 25°C) [Zhuge 2020]; 0.141 mM for glutathione (isoform GSTU6, at pH 6.5 and 25°C) [Zhuge 2020]; 0.146 mM for glutathione (isoform GSTU4, at pH 6.5 and 25°C) [Zhuge 2020]; 0.156 mM for 1-chloro-2,4-dinitrobenzene (isoform GSTU10, at pH 6.5 and 25°C) [Zhuge 2020]; 0.201 mM for 1-chloro-2,4-dinitrobenzene (isoform GSTU1, at pH 6.5 and 25°C) [Zhuge 2020]; 0.208 mM for glutathione (isoform GSTU9, at pH 6.5 and 25°C) [Zhuge 2020]; 0.24 mM for glutathione (isoform GSTU5, at pH 6.5 and 25°C) [Zhuge 2020]; 0.262 mM for glutathione (isoform GSTU13, at pH 6.5 and 25°C) [Zhuge 2020]; 0.284 mM for glutathione (isoform GSTU10, at pH 6.5 and 25°C) [Zhuge 2020]; 0.333 mM for glutathione (isoform GSTU12, at pH 6.5 and 25°C) [Zhuge 2020]; 0.473 mM for glutathione (isoform GSTU1, at pH 6.5 and 25°C) [Zhuge 2020]; 0.491 mM for glutathione (isoform GSTU14, at pH 6.5 and 25°C) [Zhuge 2020]; 0.732 mM for glutathione (isoform GSTU11, at pH 6.5 and 25°C) [Zhuge 2020]; 0.893 mM for glutathione (isoform GSTU8, at pH 6.5 and 25°C) [Zhuge 2020]; 0.996 mM for glutathione (isoform GSTU2, at pH 6.5 and 25°C) [Zhuge 2020]; 1.003 mM for 1-chloro-2,4-dinitrobenzene (isoform GSTU3, at pH 6.5 and 25°C) [Zhuge 2020]; 1.183 mM for glutathione (isoform GSTU7, at pH 6.5 and 25°C) [Zhuge 2020]; 1.273 mM for 1-chloro-2,4-dinitrobenzene (isoform GSTU13, at pH 6.5 and 25°C) [Zhuge 2020]; 2.074 mM for 1-chloro-2,4-dinitrobenzene (isoform GSTU7, at pH 6.5 and 25°C) [Zhuge 2020]; 2.144 mM for 1-chloro-2,4-dinitrobenzene (isoform GSTU12, at pH 6.5 and 25°C) [Zhuge 2020]; 2.266 mM for 1-chloro-2,4-dinitrobenzene (isoform GSTU6, at pH 6.5 and 25°C) [Zhuge 2020]; 2.364 mM for 1-chloro-2,4-dinitrobenzene (isoform GSTU5, at pH 6.5 and 25°C) [Zhuge 2020]; 2.628 mM for 1-chloro-2,4-dinitrobenzene (isoform GSTU8, at pH 6.5 and 25°C) [Zhuge 2020]; 2.785 mM for 1-chloro-2,4-dinitrobenzene (isoform GSTU9, at pH 6.5 and 25°C) [Zhuge 2020]; 3.372 mM for 1-chloro-2,4-dinitrobenzene (isoform GSTU11, at pH 6.5 and 25°C) [Zhuge 2020]; 4.269 mM for 1-chloro-2,4-dinitrobenzene (isoform GSTU14, at pH 6.5 and 25°C) [Zhuge 2020]; 4.819 mM for 1-chloro-2,4-dinitrobenzene (isoform GSTU2, at pH 6.5 and 25°C) [Zhuge 2020]; 5.121 mM for 1-chloro-2,4-dinitrobenzene (isoform GSTU4, at pH 6.5 and 25°C) [Zhuge 2020]
kcat in Salix babylonica: 0.804 s-1 for glutathione (isoform GSTU7, at pH 6.5 and 25°C) [Zhuge 2020]; 1.197 s-1 for glutathione (isoform GSTU8, at pH 6.5 and 25°C) [Zhuge 2020]; 1.314 s-1 for glutathione (isoform GSTU12, at pH 6.5 and 25°C) [Zhuge 2020]; 1.415 s-1 for 1-chloro-2,4-dinitrobenzene (isoform GSTU7, at pH 6.5 and 25°C) [Zhuge 2020]; 1.934 s-1 for 1-chloro-2,4-dinitrobenzene (isoform GSTU12, at pH 6.5 and 25°C) [Zhuge 2020]; 2.061 s-1 for 1-chloro-2,4-dinitrobenzene (isoform GSTU8, at pH 6.5 and 25°C) [Zhuge 2020]; 2.496 s-1 for glutathione (isoform GSTU2, at pH 6.5 and 25°C) [Zhuge 2020]; 2.963 s-1 for glutathione (isoform GSTU4, at pH 6.5 and 25°C) [Zhuge 2020]; 3.376 s-1 for glutathione (isoform GSTU5, at pH 6.5 and 25°C) [Zhuge 2020]; 6.056 s-1 for 1-chloro-2,4-dinitrobenzene (isoform GSTU1, at pH 6.5 and 25°C) [Zhuge 2020]; 6.283 s-1 for glutathione (isoform GSTU1, at pH 6.5 and 25°C) [Zhuge 2020]; 7.391 s-1 for glutathione (isoform GSTU10, at pH 6.5 and 25°C) [Zhuge 2020]; 7.564 s-1 for glutathione (isoform GSTU9, at pH 6.5 and 25°C) [Zhuge 2020]; 7.782 s-1 for 1-chloro-2,4-dinitrobenzene (isoform GSTU5, at pH 6.5 and 25°C) [Zhuge 2020]; 11.4 s-1 for glutathione (isoform GSTU13, at pH 6.5 and 25°C) [Zhuge 2020]; 12.281 s-1 for glutathione (isoform GSTU14, at pH 6.5 and 25°C) [Zhuge 2020]; 14.948 s-1 for 1-chloro-2,4-dinitrobenzene (isoform GSTU13, at pH 6.5 and 25°C) [Zhuge 2020]; 16.183 s-1 for 1-chloro-2,4-dinitrobenzene (isoform GSTU10, at pH 6.5 and 25°C) [Zhuge 2020]; 16.302 s-1 for glutathione (isoform GSTU11, at pH 6.5 and 25°C) [Zhuge 2020]; 16.483 s-1 for glutathione (isoform GSTU6, at pH 6.5 and 25°C) [Zhuge 2020]; 16.714 s-1 for glutathione (isoform GSTU3, at pH 6.5 and 25°C) [Zhuge 2020]; 21.06 s-1 for 1-chloro-2,4-dinitrobenzene (isoform GSTU9, at pH 6.5 and 25°C) [Zhuge 2020]; 22.472 s-1 for 1-chloro-2,4-dinitrobenzene (isoform GSTU11, at pH 6.5 and 25°C) [Zhuge 2020]; 24.482 s-1 for 1-chloro-2,4-dinitrobenzene (isoform GSTU4, at pH 6.5 and 25°C) [Zhuge 2020]; 28.819 s-1 for 1-chloro-2,4-dinitrobenzene (isoform GSTU3, at pH 6.5 and 25°C) [Zhuge 2020]; 41.823 s-1 for 1-chloro-2,4-dinitrobenzene (isoform GSTU14, at pH 6.5 and 25°C) [Zhuge 2020]; 112.987 s-1 for 1-chloro-2,4-dinitrobenzene (isoform GSTU6, at pH 6.5 and 25°C) [Zhuge 2020]
kcat/KM in Salix babylonica: 0.679 mM-1 s-1 for glutathione (isoform GSTU7, at pH 6.5 and 25°C) [Zhuge 2020]; 0.682 mM-1 s-1 for 1-chloro-2,4-dinitrobenzene (isoform GSTU7, at pH 6.5 and 25°C) [Zhuge 2020]; 0.784 mM-1 s-1 for 1-chloro-2,4-dinitrobenzene (isoform GSTU8, at pH 6.5 and 25°C) [Zhuge 2020]; 0.902 mM-1 s-1 for 1-chloro-2,4-dinitrobenzene (isoform GSTU12, at pH 6.5 and 25°C) [Zhuge 2020]; 1.325 mM-1 s-1 for 1-chloro-2,4-dinitrobenzene (isoform GSTU2, at pH 6.5 and 25°C) [Zhuge 2020]; 1.34 mM-1 s-1 for glutathione (isoform GSTU8, at pH 6.5 and 25°C) [Zhuge 2020]; 2.506 mM-1 s-1 for glutathione (isoform GSTU2, at pH 6.5 and 25°C) [Zhuge 2020]; 3.292 mM-1 s-1 for 1-chloro-2,4-dinitrobenzene (isoform GSTU5, at pH 6.5 and 25°C) [Zhuge 2020]; 3.947 mM-1 s-1 for glutathione (isoform GSTU12, at pH 6.5 and 25°C) [Zhuge 2020]; 4.781 mM-1 s-1 for 1-chloro-2,4-dinitrobenzene (isoform GSTU4, at pH 6.5 and 25°C) [Zhuge 2020]; 6.664 mM-1 s-1 for 1-chloro-2,4-dinitrobenzene (isoform GSTU11, at pH 6.5 and 25°C) [Zhuge 2020]; 7.562 mM-1 s-1 for 1-chloro-2,4-dinitrobenzene (isoform GSTU9, at pH 6.5 and 25°C) [Zhuge 2020]; 9.797 mM-1 s-1 for 1-chloro-2,4-dinitrobenzene (isoform GSTU14, at pH 6.5 and 25°C) [Zhuge 2020]; 11.472 mM-1 s-1 for 1-chloro-2,4-dinitrobenzene (isoform GSTU13, at pH 6.5 and 25°C) [Zhuge 2020]; 13.277 mM-1 s-1 for glutathione (isoform GSTU1, at pH 6.5 and 25°C) [Zhuge 2020]; 14.073 mM-1 s-1 for glutathione (isoform GSTU5, at pH 6.5 and 25°C) [Zhuge 2020]; 20.296 mM-1 s-1 for glutathione (isoform GSTU4, at pH 6.5 and 25°C) [Zhuge 2020]; 22.285 mM-1 s-1 for glutathione (isoform GSTU11, at pH 6.5 and 25°C) [Zhuge 2020]; 25.022 mM-1 s-1 for glutathione (isoform GSTU14, at pH 6.5 and 25°C) [Zhuge 2020]; 26.053 mM-1 s-1 for glutathione (isoform GSTU10, at pH 6.5 and 25°C) [Zhuge 2020]; 28.733 mM-1 s-1 for 1-chloro-2,4-dinitrobenzene (isoform GSTU3, at pH 6.5 and 25°C) [Zhuge 2020]; 30.102 mM-1 s-1 for 1-chloro-2,4-dinitrobenzene (isoform GSTU1, at pH 6.5 and 25°C) [Zhuge 2020]; 36.365 mM-1 s-1 for glutathione (isoform GSTU9, at pH 6.5 and 25°C) [Zhuge 2020]; 43.529 mM-1 s-1 for glutathione (isoform GSTU13, at pH 6.5 and 25°C) [Zhuge 2020]; 49.862 mM-1 s-1 for 1-chloro-2,4-dinitrobenzene (isoform GSTU6, at pH 6.5 and 25°C) [Zhuge 2020]; 116.572 mM-1 s-1 for glutathione (isoform GSTU6, at pH 6.5 and 25°C) [Zhuge 2020]; 119.3 mM-1 s-1 for glutathione (isoform GSTU3, at pH 6.5 and 25°C) [Zhuge 2020]; 7104 mM-1 s-1 for 1-chloro-2,4-dinitrobenzene (isoform GSTU10, at pH 6.5 and 25°C) [Zhuge 2020]
Source tissue in Salix babylonica: bud [Zhuge 2020]; flower [Zhuge 2020]; flower (highest expression) [Zhuge 2020]; flower (high expression) [Zhuge 2020]; leaf [Zhuge 2020]; leaf (highest expression) [Zhuge 2020]; phloem [Zhuge 2020]; phloem (high expression) [Zhuge 2020]; root [Zhuge 2020]; root (highest expression) [Zhuge 2020]; root (high expression) [Zhuge 2020]
Variants in Salix babylonica: I55T (the mutant of isoform GSTU6 shows strongly decreased activity compared to the wild type enzyme) [Zhuge 2020]; T53I (the mutant of isoform GSTU7 shows strongly increased activity compared to the wild type enzyme) [Zhuge 2020]; T53V (the mutant of isoform GSTU7 shows strongly increased activity compared to the wild type enzyme) [Zhuge 2020]
Subunits in Salix babylonica: x * 26100, calculated from amino acid sequence [Zhuge 2020]; x * 24756, calculated from amino acid sequence [Zhuge 2020]; x * 24893, calculated from amino acid sequence [Zhuge 2020]; x * 25014, calculated from amino acid sequence [Zhuge 2020]; x * 25172, calculated from amino acid sequence [Zhuge 2020]; x * 25262, calculated from amino acid sequence [Zhuge 2020]; x * 25300, calculated from amino acid sequence [Zhuge 2020]; x * 25340, calculated from amino acid sequence [Zhuge 2020]; x * 25401, calculated from amino acid sequence [Zhuge 2020]; x * 25493, calculated from amino acid sequence [Zhuge 2020]; x * 25536, calculated from amino acid sequence [Zhuge 2020]; x * 25567, calculated from amino acid sequence [Zhuge 2020]; x * 25680, calculated from amino acid sequence [Zhuge 2020]; x * 26434, calculated from amino acid sequence [Zhuge 2020]
pI in Salix babylonica: 5.1 (calculated from amino acid sequence) [Zhuge 2020]; 5.2 (calculated from amino acid sequence) [Zhuge 2020]; 5.3 (calculated from amino acid sequence) [Zhuge 2020]; 5.5 (calculated from amino acid sequence) [Zhuge 2020]; 5.8 (calculated from amino acid sequence) [Zhuge 2020]; 5.9 (calculated from amino acid sequence) [Zhuge 2020]; 6.2 (calculated from amino acid sequence) [Zhuge 2020]; 6.4 (calculated from amino acid sequence) [Zhuge 2020]; 6.6 (calculated from amino acid sequence) [Zhuge 2020]; 6.9 (calculated from amino acid sequence) [Zhuge 2020]
Cloning in Salix babylonica: expressed in Escherichia coli BL21 (DE3) cells [Zhuge 2020]
Purification in Salix babylonica: nickel-Sepharose column chromatography [Zhuge 2020]
Names used in Salix babylonica: glutathione S-transferase [Zhuge 2020]; GST [Zhuge 2020]; GSTU1 (isoform) [Zhuge 2020]; GSTU10 (isoform) [Zhuge 2020]; GSTU11 (isoform) [Zhuge 2020]; GSTU12 (isoform) [Zhuge 2020]; GSTU13 (isoform) [Zhuge 2020]; GSTU14 (isoform) [Zhuge 2020]; GSTU2 (isoform) [Zhuge 2020]; GSTU3 (isoform) [Zhuge 2020]; GSTU4 (isoform) [Zhuge 2020]; GSTU5 (isoform) [Zhuge 2020]; GSTU6 (isoform) [Zhuge 2020]; GSTU7 (isoform) [Zhuge 2020]; GSTU8 (isoform) [Zhuge 2020]; GSTU9 (isoform) [Zhuge 2020]

References:
[Warholm 1986] Warholm, M.; Jensson, H.; Tahir, M.K.; Mannervik, B. Purification and characterization of three distinct glutathione transferases from mouse liver (1986), Biochemistry, 25, 4119-4125.
[Deng 2002] Deng, F.; Hatzios, K.K. Purification and characterization of two glutathione S-transferase isozymes from Indica-type rice involved in herbicide detoxification (2002), Pestic. Biochem. Physiol., 72, 10-23.
[Green 2005] Green, N.; Weech, M.; Walters, E. Localization and characterization of glutathione-S-transferase isozymes alpha, mu, and pi within the mouse vomeronasal organ (2005), Neurosci. Lett., 375, 198-202.
[Gyamfi 2006] Gyamfi, M.A.; Wan, Y.J. The effect of ethanol, ethanol metabolizing enzyme inhibitors, and Vitamin E on regulating glutathione, glutathione S-transferase, and S-adenosylmethionine in mouse primary hepatocyte (2006), Hepatol. Res., 35, 53-61.
[Zhang 2006] Zhang, K.; Zang, T.Z.; Yang, W.; Sun, Y.; Mu, Y.; Liu, J.Q.; Shen, J.C.; Luo, G.M. Single chain antibody displays glutathione S-transferase activity (2006), J. Biol. Chem., 281, 12516-12520.
[Wojtkowiak 2007] Wojtkowiak, A.; Boczo?, K.; Wandurska-Nowak, E.; Derda, M. Evaluation of effects of albendazole on the kinetics of cytosolic glutathione transferase in skeletal muscles during experimental trichinellosis in mice (2007), Parasitol. Res., 100, 647-651.
[Cannady 2006] Cannady, E.A.; Chien, C.; Jones, T.M.; Borel, A.G. In vitro metabolism of the epoxide substructure of cryptophycins by cytosolic glutathione S-transferase: species differences and stereoselectivity (2006), Xenobiotica, 36, 659-670.
[Torres-Rivera 2008a] Torres-Rivera, A.; Landa, A. Glutathione transferases from parasites: a biochemical view (2008), Acta Trop., 105, 99-112.
[Cho 2007] Cho, H.Y.; Kong, K.H. Study on the biochemical characterization of herbicide detoxification enzyme, glutathione S-transferase (2007), Biofactors, 30, 281-287.
[Larsson 2010] Larsson, A.K.; Shokeer, A.; Mannervik, B. Molecular evolution of theta-class glutathione transferase for enhanced activity with the anticancer drug 1,3-bis-(2-chloroethyl)-1-nitrosourea and other alkylating agents (2010), Arch. Biochem. Biophys., 497, 28-34.
[Shokeer 2010] Shokeer, A.; Mannervik, B. Residue 234 is a master switch of the alternative-substrate activity profile of human and rodent theta class glutathione transferase T1-1 (2010), Biochim. Biophys. Acta, 1800, 466-473.
[Jain 2010] Jain, M.; Ghanashyam, C.; Bhattacharjee, A. Comprehensive expression analysis suggests overlapping and specific roles of rice glutathione S-transferase genes during development and stress responses (2010), BMC Genomics, 11, 73.
[Yang 2009] Yang, X.; Sun, W.; Liu, J.P.; Liu, Y.J.; Zeng, Q.Y. Biochemical and physiological characterization of a tau class glutathione transferase from rice (Oryza sativa) (2009), Plant Physiol. Biochem., 47, 1061-1068.
[McManus 2011] McManus, G.; Costa, M.; Canals, A.; Coll, M.; Mantle, T.J. Site-directed mutagenesis of mouse glutathione transferase P1-1 unlocks masked cooperativity, introduces a novel mechanism for ping pong kinetic behaviour, and provides further structural evidence for participation of a water molecule in proton abstract (2011), FEBS J., 278, 273-281.
[Zhuge 2020] Zhuge, X.L.; Xu, H.; Xiu, Z.J.; Yang, H.L. Biochemical functions of glutathione S-transferase family of Salix babylonica (2020), Front. Plant Sci., 11, 364 .
[Yang 2019] Yang, X.; Wei, J.; Wu, Z.; Gao, J. Effects of substrate-binding site residues on the biochemical properties of a tau class glutathione S-transferase from Oryza sativa (2019), Genes (Basel), 11, 25 .
[Dobritzsch 2020] Dobritzsch, D.; Grancharov, K.; Hermsen, C.; Krauss, G.J.; Schaumloeffel, D. Inhibitory effect of metals on animal and plant glutathione transferases (2020), J. Trace Elem. Med. Biol., 57, 48-56 .